phospholipid phosphatase
EC 3.1.3.113
Class: Hydrolases > Acting on ester bonds > Phosphoric-monoester hydrolases
Systematic name: phospholipid phosphohydrolase
Also called: lipid phosphate phosphatase; type 2 phosphatidic acid phosphatase; PAP2; PLPP1 (gene name); PLPP2 (gene name); PLPP3 (gene name); PLPP4 (gene name)

Reaction:
- a phospholipid + H2O = a lipid + phosphate

Reactions in KEGG:
- Phospholipid + H2O <=> Lipid + Orthophosphate (R13683)

Substrates:
- phospholipid; H2O

Products:
- lipid; phosphate

Comment:
- The enzyme is a Mg2+-independent phosphatase that catalyses the dephosphorylation of a broad spectrum of glycerolipid and sphingolipid phosphate esters, including phosphatidate, lysophosphatidate, diacylglycerol pyrophosphate, sphingosine 1-phosphate, and ceramide 1-phosphate. cf. EC 3.1.3.4, phosphatidate phosphatase, EC 3.1.3.106, 2-lysophosphatidate phosphatase, EC 3.1.3.114, sphingoid-base-1-phosphate phosphatase, and EC 3.1.3.115, ceramide-1-phosphate phosphatase.

Orthologs:
- phospholipid phosphatase (PLPP1_2_3, K01080): human PLPP1, PLPP2, PLPP3

History:
- EC 3.1.3.113 created 2026

References:
- Kai M et al. Cloning and characterization of two human isozymes of Mg2+-independent phosphatidic acid phosphatase. J Biol Chem 272:24572-8 (1997) PMID:9305923
- Hooks SB et al. Identification of a novel human phosphatidic acid phosphatase type 2 isoform. FEBS Lett 427:188-92 (1998) PMID:9607309
- Roberts R et al. Human type 2 phosphatidic acid phosphohydrolases. Substrate specificity of the type 2a, 2b, and 2c enzymes and cell surface activity of the 2a isoform. J Biol Chem 273:22059-67 (1998) PMID:9705349
- Waggoner DW et al. Structural organization of mammalian lipid phosphate phosphatases: implications for signal transduction. Biochim Biophys Acta 1439:299-316 (1999) PMID:10425403
- Roberts RZ and Morris AJ. Role of phosphatidic acid phosphatase 2a in uptake of extracellular lipid phosphate mediators. Biochim Biophys Acta 1487:33-49 (2000) PMID:10962286
- Zhao Y et al. Intracellular generation of sphingosine 1-phosphate in human lung endothelial cells: role of lipid phosphate phosphatase-1 and sphingosine kinase 1. J Biol Chem 282:14165-77 (2007) PMID:17379599
- Tang X et al. Lipid phosphate phosphatases and their roles in mammalian physiology and pathology. J Lipid Res 56:2048-60 (2015) PMID:25814022
